TDP-43 Identified from a Genome Wide RNAi Screen for SOD1 Regulators
TDP-43 Identified from a Genome Wide RNAi Screen for SOD1 Regulators. Balajee R. Somalinga, et al. PLoS One. 2012;7(4):e35818. PMC3338536, F4

The data from the RNAi screen was processed to calculate MAD scores and was used for Ingenuity pathway analysis (IPA). The network annotated “Skeletal and Muscular System Development and Function, Tissue Morphology, Inflammatory Response" ranked at the top with the highest score and is shown in the figure. The hits that increased SOD1 levels above 3SD are shown in red and the ones that decreased the signal below −2SD are shown in green. The proteins represented by color-less nodes were below the selection criteria. Direct interactions are shown in bold lines and indirect interactions are shown in broken lines. (See for proteins in this network)

Text mining of the figure suggests these Homo sapiens genes: TARDBP, LMNB1, MSN, CRYBA4, SGTA, UBC, KEL, HMGN1, PSMD11, SF3B2, KLRG1, PRIM1, POLD2, APCS
Text mining of the figure suggests these Mus musculus genes: Tardbp, Lmnb1, Msn, Cryba4, Sgta, Ubc, Kel, Hmgn1, Mylpf, Psmd11, Sf3b2, Klrg1, Prim1, Pold2, Apcs
